Pathway: L-leucine biosynthesis
Organism: Wickerhamomyces anomalus (Yeast) (Hansenula anomala)

Class: Amino-acid biosynthesis

Sub-pathway: L-leucine from 3-methyl-2-oxobutanoate
Step 3 of 4: 3-isopropylmalate dehydrogenase, gene LEU2, UniProt Q9HDQ1, EC 1.1.1.85
  (2R,3S)-3-isopropylmalate + NAD(+) = 4-methyl-2-oxopentanoate + CO2 + NADH [RHEA:32271]
  Cofactors: Mg(2+), Mn(2+)
  Location: Cytoplasm
  Function: Catalyzes the oxidation of 3-carboxy-2-hydroxy-4-methylpentanoate (3-isopropylmalate) to 3-carboxy-4-methyl-2-oxopentanoate. The product decarboxylates to 4-methyl-2 oxopentanoate.
